# Peptide formylkynurenine
KEGG compound C03529

[Properties]
* Formula: C12H11N3O4R2

[Reactions]
* Peptide tryptophan + Oxygen <=> Peptide formylkynurenine (R04032, EC 1.13.11.26)

[Comment]
* Generic compound in reaction hierarchy

[Cross-references]
* PubChem: 6336
